One subsystem of Thomas2014 - The effect of aspirin resistance on platelet metabolism (constraint-based modelling) (BioModels MODEL1401290000), a genome-scale metabolic model of an unnamed organism: 8 reactions and 16 genes.

- D-Fructose 1-phosphate cytosol <=> D-Glyceraldehyde cytosol + Dihydroxyacetone phosphate cytosol in the cytosol. D-Fructose 1-phosphate D-glyceraldehyde-3-phosphate-lyase (EC 4.1.2.13), encoded by 226 or 230.
- ATP cytosol + D-Glyceraldehyde cytosol => H+ cytosol + Glyceraldehyde 3-phosphate cytosol + ADP cytosol in the cytosol. triokinase (EC 2.7.1.28), no gene assigned.
- Nicotinamide adenine dinucleotide phosphate - reduced cytosol + H+ cytosol + D-Glucose cytosol => Nicotinamide adenine dinucleotide phosphate cytosol + D-Sorbitol cytosol in the cytosol. D-sorbitol reductase (EC 1.1.1.19, 1.1.1.2, 1.1.1.21), encoded by 10327 or 8574 or 231.
- D-Sorbitol cytosol + Nicotinamide adenine dinucleotide cytosol => H+ cytosol + Nicotinamide adenine dinucleotide - reduced cytosol + D-Fructose cytosol in the cytosol. D-sorbitol dehydrogenase (D-fructose producing) (EC 1.1.1.14, 1.1.1.15), encoded by 6652.
- ATP cytosol + D-Fructose cytosol => H+ cytosol + ADP cytosol + D-Fructose 6-phosphate cytosol in the cytosol. hexokinase (D-fructose:ATP) (EC 2.7.1.1, 2.7.1.4), encoded by 3098 or 3099 or 3101.
- ATP cytosol + D-Fructose 6-phosphate cytosol => D-Fructose 2,6-bisphosphate cytosol + H+ cytosol + ADP cytosol in the cytosol. 6-phosphofructo-2-kinase (EC 2.7.1.105), encoded by 5208 or 5209 or 5210 or 5207.
- H2O cytosol + D-Fructose 2,6-bisphosphate cytosol => D-Fructose 6-phosphate cytosol + Phosphate cytosol in the cytosol. Fructose-2,6-bisphosphate 2-phosphatase (EC 3.1.3.46), encoded by 8789 or 5207 or 5208 or 5209 or 5210 or 2203.
- ATP cytosol + D-Fructose cytosol => H+ cytosol + ADP cytosol + D-Fructose 1-phosphate cytosol in the cytosol. ketohexokinase (EC 2.7.1.3), encoded by 3795.

Subsystem: Fructose and Mannose Metabolism